MNXR168080: reaction in the MetaNetX namespace

Reaction: (3R)-hydroxytetradecanoyl-[ACP] (MNXM1091256) = (2E)-tetradecenoyl-[ACP] (MNXM1091257) + H2O (WATER)
Not balanced or not checked.
Compounds:
- (3R)-hydroxytetradecanoyl-[ACP] (MNXM1091256; rheaG:9646)
- (2E)-tetradecenoyl-[ACP] (MNXM1091257; rheaG:9647)
- H2O (WATER; mnx:WATER), H2O, charge 0, SMILES [H]O[H]

The same reaction in each source database:
- Rhea 41892: (3R)-hydroxytetradecanoyl-[ACP] = (2E)-tetradecenoyl-[ACP] + H2O
